(-)-menthol:NADP+ oxidoreductase
KEGG reaction R02177

Equation
(-)-Menthol + NADP+ <=> (-)-Menthone + NADPH + H+

Compounds
NADPH (C00005, C21H30N7O17P3)
NADP+ (C00006, C21H29N7O17P3)
H+ (C00080, H)
(-)-Menthol (C00400, C10H20O)
(-)-Menthone (C00843, C10H18O)

Substrate-product pairs
NADPH / NADP+ (RC00001)
(-)-Menthol / (-)-Menthone (RC00154)

Pathways
Monoterpenoid biosynthesis (map00902)
Biosynthesis of secondary metabolites (map01110)

Enzymes
(-)-menthol dehydrogenase (EC 1.1.1.207)

Orthologs
(-)-menthol dehydrogenase (K15094)

Cross-references
RHEA: 13920
